Pathway figure: The working model
Paper: Coordinated niche-associated signals promote germline homeostasis in the Drosophila ovary. Zhong Liu, et al. J Cell Biol. 2015 Oct 26;211(2):469-484. PMC4621830, F7
Candidate Drosophila melanogaster genes, from OCR of the figure and alias matching: ec, dpp, hh, cb, Gsc, CAP

Caption: The working model. Several signaling molecules including Dpp, Hh, and Upd are expressed in the GSC niche. Whereas cap cell–expressed Dpp acts directly on GSCs to promote self-renewal (thick black arrow), cap cell–derived Upd activates the JAK/STAT pathway in ECs to promote low levels of Dpp expression in these cells (green arrow), and this EC-expressed Dpp functions to maintain a population of partially differentiated germline cells, including CBs (thin black arrow). In contrast, Hh signaling in the ECs dampens Dpp expression by antagonizing JAK/STAT signaling probably through the binding of Ci to Stat92e and influence its nuclear localization.
